Synthetic pathway of astaxanthin, lutein, and fucoxanthin from lycopene
Synthetic Biology and Metabolic Engineering for Marine Carotenoids: New Opportunities and Future Prospects. Chonglong Wang, et al. Mar Drugs. 2014 Sep;12(9):4810-4832. PMC4178492, F4

Synthetic pathway of astaxanthin, lutein, and fucoxanthin from lycopene. Arrows indicate each catalysis reaction, and enzymes are shown in blue. Dashed arrows indicate hypothesized reactions. Reaction intermediates are shown in gray.
